Reaction class: C1b-C1y:*-O2x:C2b+N4y-C2b+N4y; C2b-C1x:*-*:C1y+C2c-C1y+C1z; C2c-C1z:*-O2x:C1a+C1a+C2b-C1a+C1a+C1x
KEGG reaction class RC03169 (atom-type changes at the reaction centre, the different atoms and the matched atoms)

[Substrate-product pairs]
- Verruculogen / Fumitremorgin B

[Reactions]
- Fumitremorgin B + 2-Oxoglutarate + 2 Oxygen + Reduced acceptor <=> Verruculogen + Succinate + CO2 + H2O + Acceptor (R10445)

[Pathways]
- Staurosporine biosynthesis (rn00404)
- Metabolic pathways (rn01100)
- Biosynthesis of secondary metabolites (rn01110)

[Orthologs]
- verruculogen synthase [EC:1.14.11.38] (K17825)
